ssc-miR-150
Sus scrofa, miRTarBase

Content: experimentally tested microRNA to target interactions; genes are those of the organism named

Repressed targets with strong evidence (2):
- GNMT (glycine N-methyltransferase): Luciferase reporter assay, qRT-PCR, Western blot; PMID 27648945
- HMGCR (3-hydroxy-3-methylglutaryl-CoA reductase): Luciferase reporter assay, qRT-PCR, Western blot; PMID 27648945
